Estrogen receptor agonism leads to reduced fecundity via increased vitellogenin in the liver
Adverse outcome pathway 537, AOP-Wiki. Short name: ER agonism leads to reduced fecundity

Abstract:
This adverse outcome pathway describes a series of key events starting from agonism of the estrogen receptor (ESR) leading to reduced fecundity. It was originally developed to support applications in avian models (cell culture and egg injection studies) but is likely relevant to all oviparous species. In fact, all of the KEs are borrowed from fish-related AOPs. The series of events in this AOP are ESR agonism, increased vitellogenin in the liver, then increased vitellogenin in plasma, followed by impaired reproductive organ development and ultimately leading to impaired reproduction (reduced fecundity). This AOP will have utility in screening chemicals for estrogenic activity.

Events in order:
1. Molecular initiating event: Agonism, Estrogen receptor [molecular level]
2. Key event: Increase, Vitellogenin synthesis in liver [tissue level]
3. Key event: Increase, Plasma vitellogenin concentrations [organ level]
4. Key event: Impaired development of, Reproductive organs [individual level]
5. Adverse outcome: Reduction, Cumulative fecundity and spawning [individual level]

Causal links:
- Agonism, Estrogen receptor leads to Increase, Vitellogenin synthesis in liver (adjacent)
- Increase, Vitellogenin synthesis in liver leads to Increase, Plasma vitellogenin concentrations (adjacent)
- Increase, Plasma vitellogenin concentrations leads to Impaired development of, Reproductive organs (adjacent)
- Impaired development of, Reproductive organs leads to Reduction, Cumulative fecundity and spawning (adjacent)

Development strategy:
2024-07-02: Originally developed as a putative AOP to support applications in avian cell culture and egg injection studies. It was built from existing KEs from fish-related AOPs. The KE and KERs were supplemented with very limited data avian-specific data. There are no current plans to develop this AOP to a level where it can be submitted for review. Therefore, others are encouraged to contribute to this AOP.

Regulatory relevance (Reduction, Cumulative fecundity and spawning):
Cumulative fecundity is the most apical endpoint considered in the OECD 229 Fish Short Term Reproduction Assay. The OECD 229 assay serves as screening assay for endocrine disruption and associated reproductive impairment (OECD 2012). Fecundity is also an important apical endpoint in the Medaka Extended One Generation Reproduction Test (MEOGRT; OECD Test Guideline 240; OECD 2015).
A variety of fish life cycle tests also include cumulative fecundity as an endpoint (OECD 2008).

Domain of applicability:
- Sex: The AOP currently only describes evidence for the later KEs and KERs in males, though they are believed to be relevant to both sexes.
- Life stage: The AO is most relevant during embryonic development when the reproductive organs are forming, although the upstream KEs can be measured at other life stages.
- Taxonomic: This AOP has supporting evidence from avian and fish experiments, though it is likely relevant to all oviparous species.

Known modulating factors:
Modulating Factor (MF) | Influence or Outcome | KER(s) involved
| |